Pathway: L-valine biosynthesis
Organism: Paracidovorax citrulli (strain AAC00-1) (Acidovorax citrulli)

Class: Amino-acid biosynthesis

Sub-pathway: L-valine from pyruvate
Step 2 of 4: Ketol-acid reductoisomerase (NADP(+)), gene ilvC (Aave_3110), UniProt A1TRT6, EC 1.1.1.86
  (2R)-2,3-dihydroxy-3-methylbutanoate + NADP(+) = (2S)-2-acetolactate + NADPH + H(+) [RHEA:22068]
  (2R,3R)-2,3-dihydroxy-3-methylpentanoate + NADP(+) = (S)-2-ethyl-2-hydroxy-3-oxobutanoate + NADPH + H(+) [RHEA:13493]
  Cofactors: Mg(2+)
  Function: Involved in the biosynthesis of branched-chain amino acids (BCAA). Catalyzes an alkyl-migration followed by a ketol-acid reduction of (S)-2-acetolactate (S2AL) to yield (R)-2,3-dihydroxy-isovalerate. In the isomerase reaction, S2AL is rearranged via a Mg-dependent methyl migration to produce 3-hydroxy-3-methyl-2-ketobutyrate (HMKB). In the reductase reaction, this 2-ketoacid undergoes a metal-dependent reduction by NADPH to yield (R)-2,3-dihydroxy-isovalerate.
  Evidence for the pathway: by sequence model
Step 3 of 4: Dihydroxy-acid dehydratase, gene ilvD (Aave_1506), UniProt A1TMA7, EC 4.2.1.9
  (2R)-2,3-dihydroxy-3-methylbutanoate => 3-methyl-2-oxobutanoate + H2O [RHEA:24809]
  (2R,3R)-2,3-dihydroxy-3-methylpentanoate => (S)-3-methyl-2-oxopentanoate + H2O [RHEA:27694]
  Cofactors: [2Fe-2S] cluster, Mg(2+)
  Evidence for the pathway: by sequence model
